Automatic matches of the figure's words to Homo sapiens gene names (unchecked): PHGDH, IL1B, PSAT1, PSPH, SHMT2

Caption: Linking radiotherapy resistance and serine/glycine metabolism in the tumor and associated tumor microenvironment. Activation of de novo serine/glycine biosynthesis pathway in cancer stem cells (CSC) under hypoxia and nutrient-deprived conditions is important to sustain cancer cell viability and proliferation, supporting the synthesis of nucleotides for DNA repair, as well as the synthesis of reductive equivalents that protect the cancer stem cells and their progeny against redox stress via autocrine and paracrine routes. In addition, de novo serine/glycine biosynthesis enzymes, i.e., PHGDH and PSAT1, are involved in the maintenance of CSCs stemness and self-renewal, for instance, via posttranslational regulation of OCT4, as well as regulating stem cell fate via αKG. In the tumor microenvironment, high PHGDH activity is essential for the survival of endothelial cells and promotes an immunosuppressive microenvironment with an increase in M2 macrophage polarization. In addition, serine and glycine are required for the expression of the pro-inflammatory cytokine IL-1β.
Paper: Linking Serine/Glycine Metabolism to Radiotherapy Resistance. Anaís Sánchez-Castillo, et al. Cancers (Basel). 2021 Mar;13(6):1191. PMC8002185, F4
Pathway figure: Linking radiotherapy resistance and serine/glycine metabolism in the tumor and associated tumor microenvironment
